Curated chemical-gene interactions, Comparative Toxicogenomics Database
Organism: Bos taurus

Effects on cell and tissue processes:
- the compound inhibits the reaction [15-Hydroxy-11 alpha,9 alpha-(epoxymethano)prosta-5,13-dienoic Acid results in decreased vasodilation], in Coronary Vessels (PMID 25576686)

Compound: Sulfobromophthalein (MeSH D013448)
